Eupatundin
KEGG compound C09448

Properties:
Formula: C20H24O7
Exact mass: 376.1522
Mol weight: 376.40

Classification:
Phytochemical compounds > Terpenoids > Sesquiterpenoids (C15) > Guaianolide

Cross-references:
CAS: 20071-53-8
PubChem: 11639
KNApSAcK: C00003281
NIKKAJI: J16.115B
